Type: protein
Organism: Homo sapiens

Targets:
1. [this protein] up-regulates the quantity of glycogen (small molecule) by chemical modification. PMID 26199317
2. [this protein] down-regulates the quantity of α-D-glucosyl-glycogenin (complex) by chemical modification. PMID 26199317

Regulator: GBE1
Identifier: Q04446
Protein name: 1,4-alpha-glucan-branching enzyme